# CASQ1
Organism: Homo sapiens

Complexes listed under this subunit:
CASQ1 x6 [PDB; PDB:3uom, PDB:5crh, PDB:8f48, PDB:5crg]